# RSF1 (remodeling and spacing factor 1)

Organism: Homo sapiens
Source: CollecTRI2
Regulator class: candidate transcription cofactor
Content: signed links from curated resources and from text mining of abstracts (ExTRI2); counts in brackets are statements of an increase or a decrease

Activated targets (16):
- AURKB (aurora kinase B): ExTRI2; PMID 34635673
- BCL2 (BCL2 apoptosis regulator): ExTRI2 (4 up, 0 down); PMID 31485613, 24566868, 30214561, 28289901
- BCL2L1 (BCL2 like 1): ExTRI2; PMID 24566868
- BIRC2 (baculoviral IAP repeat containing 2): ExTRI2; PMID 31485613
- BIRC3 (baculoviral IAP repeat containing 3): ExTRI2; PMID 31485613
- CCND1 (cyclin D1): ExTRI2; PMID 22387541
- CENPA (centromere protein A): ExTRI2; PMID 19398759
- CFLAR (CASP8 and FADD like apoptosis regulator): ExTRI2; PMID 24566868
- FASLG (Fas ligand): ExTRI2; PMID 19427301
- IL1B (interleukin 1 beta): ExTRI2 (3 up, 0 down); PMID 33496909
- MAPK1 (mitogen-activated protein kinase 1): ExTRI2; PMID 22387541
- MMP2 (matrix metallopeptidase 2): ExTRI2 (2 up, 0 down); PMID 31485613, 28289901
- PTGS2 (prostaglandin-endoperoxide synthase 2): ExTRI2; PMID 24566868
- RELA (RELA proto-oncogene, NF-kB subunit): ExTRI2 (2 up, 0 down); PMID 33156701, 30214561
- VEGFA (vascular endothelial growth factor A): ExTRI2; PMID 36056431
- XIAP (X-linked inhibitor of apoptosis): ExTRI2 (2 up, 0 down); PMID 24566868, 30214561

Repressed targets (1):
- BAX (BCL2 associated X, apoptosis regulator): ExTRI2; PMID 31485613

Targets with no sign in the literature, given a positive sign by the database's default rules (2):
- SNAI1 (snail family transcriptional repressor 1): ExTRI2; PMID 10373911
- AHR (aryl hydrocarbon receptor): ExTRI2; PMID 16988012, 16835354
